SNRPD2: innate immunity interactions
Curated in InnateDB. Organism: Homo sapiens.

EED physically associates with SNRPD2 (physical association). anti bait coimmunoprecipitation, epithelial cell, prostate gland, PMID 24457600
RNF2 (RING1B) physically associates with SNRPD2 (physical association). anti bait coimmunoprecipitation, epithelial cell, prostate gland, PMID 24457600
SUZ12 physically associates with SNRPD2 (physical association). anti bait coimmunoprecipitation, epithelial cell, prostate gland, PMID 24457600